Pathway figure: Key genes differentially regulated in the fatty acid synthesis pathway in C
Paper: Comparative transcriptomic analysis identifies genes responsible for fruit count and oil yield in the oil tea plant Camellia chekiangoleosa. Yun Xie, et al. Sci Rep. 2018;8:6637. PMC5923238, F4
Text mining of the figure suggests these Homo sapiens genes: BCL2A1, CD36, ACACB, ACACA, SMG1

Caption: Key genes differentially regulated in the fatty acid synthesis pathway in C. chekiangoleosa. Image shows the key enzymes encoded by DEGs highlighted in the pink box in the fatty acid synthesis pathway. The heatmap at the bottom right shows the expression levels of the corresponding DEGs in the pathway. LY and HY represent the low-yield and high-yield phenotypes of C. chekiangoleosa. ACC, FabF, FabG and FabB represent the key enzymes acetyl-CoA carboxylase 1 [EC:6.4.1.2], 3-oxoacyl-[acyl-carrier-protein] synthase II [EC:2.3.1.179] (FabF), 3-oxoacyl-[acyl-carrier protein] reductase [EC:1.1.1.100] (FabG), and fatty acyl-ACP thioesterase B [EC:3.1.2.14] (FabB), respectively. ACC-1, -2, and -3 represent three different encoding genes.
